Glycolysis / Gluconeogenesis; rn01100 Metabolic pathways; rn01110 Biosynthesis of secondary metabolites; rn01120 Microbial metabolism in diverse environments in Acinetobacter baumannii ATCC 19606 = CIP 70.34 = JCM 6841
Subsystem of Curated model of A. baumannii ATCC 19606 (BioModels MODEL2406250008), a genome-scale metabolic model of Acinetobacter baumannii ATCC 19606 = CIP 70.34 = JCM 6841. It holds 2 reactions and 5 genes.

1. ethanol:NAD+ oxidoreductase (R00754), EC 1.1.1.1, 1.1.1.71
   Acetaldehyde + NADH + H+ <-> Ethanol + NAD+  (cytoplasm)
   Genes: PROKKA_02597 or PROKKA_01871 or PROKKA_02544 or PROKKA_02902

2. beta-D-Glucose 6-phosphate ketol-isomerase (R03321), EC 5.3.1.9
   beta-D-Glucose 6-phosphate <-> beta-D-Fructose 6-phosphate  (cytoplasm)
   Genes: PROKKA_01040